Organism: Homo sapiens
Source: CollecTRI2
Regulator class: other regulator or complex
Content: signed links from curated resources and from text mining of abstracts (ExTRI2); counts in brackets are statements of an increase or a decrease

Activated targets (1):
- RELA (RELA proto-oncogene, NF-kB subunit): GOA; PMID 26764146

Regulator: AGO3 (argonaute RISC catalytic component 3)
